Biotin biosynthesis in Xanthomonas oryzae pv. oryzae (strain KACC10331 / KXO85)

Class: Cofactor biosynthesis

Member: 8-amino-7-oxononanoate synthase, gene bioF (XOO0456), UniProt Q5H5R0, EC 2.3.1.47
  6-carboxyhexanoyl-[ACP] + L-alanine + H(+) = (8S)-8-amino-7-oxononanoate + holo-[ACP] + CO2 [RHEA:42288]
  Cofactors: pyridoxal 5'-phosphate
  Function: Catalyzes the decarboxylative condensation of pimeloyl-[acyl-carrier protein] and L-alanine to produce 8-amino-7-oxononanoate (AON), [acyl-carrier protein], and carbon dioxide.
  Evidence for the pathway: by sequence model
Member: Pimeloyl-[acyl-carrier protein] methyl ester esterase, gene bioH (XOO0235), UniProt Q5H6D1, EC 3.1.1.85
  6-carboxyhexanoyl-[ACP] methyl ester + H2O = 6-carboxyhexanoyl-[ACP] + methanol + H(+) [RHEA:42700]
  Location: Cytoplasm
  Function: The physiological role of BioH is to remove the methyl group introduced by BioC when the pimeloyl moiety is complete. It allows to synthesize pimeloyl-ACP via the fatty acid synthetic pathway through the hydrolysis of the ester bonds of pimeloyl-ACP esters.
  Evidence for the pathway: by sequence model

Sub-pathway: biotin from 7,8-diaminononanoate
Step 2 of 2: Biotin synthase, gene bioB (XOO0455), UniProt Q5H5R1, EC 2.8.1.6
  (4R,5S)-dethiobiotin + (sulfur carrier)-SH + 2 reduced [2Fe-2S]-[ferredoxin] + 2 S-adenosyl-L-methionine = (sulfur carrier)-H + biotin + 2 5'-deoxyadenosine + 2 L-methionine + 2 oxidized [2Fe-2S]-[ferredoxin] [RHEA:22060]
  Cofactors: [4Fe-4S] cluster, [2Fe-2S] cluster
  Function: Catalyzes the conversion of dethiobiotin (DTB) to biotin by the insertion of a sulfur atom into dethiobiotin via a radical-based mechanism.
  Evidence for the pathway: by sequence model
